EC 3.2.1.143: poly(ADP-ribose) glycohydrolase (BRENDA) (part 3 of 6)
Reaction: (ADP-ribose)n + H2O = (ADP-ribose)n-1 + ADP-ribose
Variants in Homo sapiens: quantification of single-strand break repair rates in A-549 cells depleted of poly(ADP-ribose) glycohydrolase, poly(ADP-ribose) polymerase 1 and poly(ADP-ribose) polymerase 2, both separately and in combination. Poly(ADP-ribose) glycohydrolase is a critical component of single-strand break repair and accelerates this process in concert with poly(ADP-ribose) polymerase [Fisher 2007]; D77N/D78N (mutation abolishes the hydrolytic activity on O-acetyl-ADP-ribose) [Ono 2006]; transient transfection of HeLa cells with PARG expression constructs with amino acids encoded by exon 4 at the N-terminus. Proteins are targeted to the mitochondria. Deletion and missense mutants allow identification of a canonical N-terminal mitochondrial targeting sequence consisting of the first 16 amino acids encoded by PARG exon 4. Sub-mitochondrial localization experiments indicate that this mitochondrial PARG isoform is targeted to the mitochondrial matrix [Whatcott 2009]; L11D (the mutation increases enzyme activity to 148%) [Botta 2010]; L11D/L13D (the mutant almost entirely abolishes enzyme activity (4% activity)) [Botta 2010]; L11D/L13D/L14D (the mutant results in no detectable activity (less than 0.1% activity)) [Botta 2010]; deletion of the regulatory segment/MTS from full-length human PARG111 results in a complete loss of activity [Botta 2010]; R10A (the mutation results in a significant increase in activity (144%)) [Botta 2010]; R2A/R3A/R6A/R10A (the mutant shows 113% enzyme activity) [Botta 2010]; R3A (the mutant shows 105% enzyme activity) [Botta 2010]; R6A (the mutation results in a significant increase in activity (248%)) [Botta 2010]; A874W (the mutant shows about 45% activity compared to the wild type enzyme) [Slade 2011]; E755A (inactive) [Slade 2011]; E756A (inactive) [Slade 2011]; F875A (the mutant shows about 1% activity compared to the wild type enzyme) [Slade 2011]; N740A (the mutant shows about 30% activity compared to the wild type enzyme) [Slade 2011]; constitutive expression shRNA directed against the catalytic domain of all enzyme isoforms in the 16HBE cell line [Huang 2014]; lentiviral gene silencing is used to generate 16HBE cell lines with stably suppressed enzyme, and determination of parameters of cell death and cell cycle following benz[a]pyrene exposure, overview [Huang 2012]; E688A (site-directed mutagenesis, a surface entropy reduction mutation) [Tucker 2012]; K616A (site-directed mutagenesis, a surface entropy reduction mutation) [Tucker 2012]
Variants in Homo sapiens: K616A/Q617A/K618A/E688A/K689A/K690A (site-directed mutagenesis, six surface entropy reduction mutations) [Tucker 2012]; K618A (site-directed mutagenesis, a surface entropy reduction mutation) [Tucker 2012]; K689A (site-directed mutagenesis, a surface entropy reduction mutation) [Tucker 2012]; K690A (site-directed mutagenesis, a surface entropy reduction mutation) [Tucker 2012]; Q617A (site-directed mutagenesis, a surface entropy reduction mutation) [Tucker 2012]; enzyme knockdown using siRNA [Dahl 2014]; siRNA screen for synthetic lethality with PARG depletion, lethal with depletion of BRCA2. Reduction of expression of PARG protein by 80-90% without significant change in poly(ADP-ribose) polymerase PARP1 protein levels. Disruption of BRCA1, BRCA2, PALB2, RAD51D, BRIP1, BARD1, MRE11, NBN, RAD50, TP53, and FAM175A can be considered synthetically lethal with PARG depletion [Gravells 2017]; E755N (site-directed mutagenesis, inactive mutant) [Lambrecht 2015]; E756N (site-directed mutagenesis, inactive mutant) [Lambrecht 2015]; D314E (site-directed mutagenesis, poly(ADP-ribose) binding structures of wild-type and D314A mutant, overview) [Pourfarjam 2018]; D314A (site-directed mutagenesis, the mutation impairs ARH3-dependent DNA damage repair) [Wang 2018]; D77N (site-directed mutagenesis, the mutation impairs ARH3-dependent DNA damage repair) [Wang 2018]; E41Q (site-directed mutagenesis, the mutation impairs ARH3-dependent DNA damage repair) [Wang 2018]; H182A (site-directed mutagenesis, the mutation impairs ARH3-dependent DNA damage repair) [Wang 2018]; enzyme knockout by expression of ARH3 siRNA in U2OS cells [Wang 2018]; S148A (site-directed mutagenesis, the mutation impairs ARH3-dependent DNA damage repair) [Wang 2018]; T317A (site-directed mutagenesis, the mutation impairs ARH3-dependent DNA damage repair) [Wang 2018]; Y149A (site-directed mutagenesis, the mutation impairs ARH3-dependent DNA damage repair) [Wang 2018]; poly(ADP-ribose) glycohydrolase (PARG) silencing and generation of PARG-deficient human bronchial epithelial cells. Silencing of PARG significantly reduces the volume and weight of tumors in Balb/c nude mice injected with benzo(a)pyrene (BaP)-induced transformed human bronchial epithelial cells. PARG-silenced shPARG cells show less chromosomal damage than wild-type 16HBE cells. PARG silencing inhibits BaP-induced micronuclei formation. PARG silencing protects cells against BaP-induced cytotoxicity and cytogenetic damage, and inhibits BaP-induced cell transformation by reducing genomic instability in cells. PARG-deficient phenotype, overview [Li 2016]
Subunits in Homo sapiens: monomer (1 * 59000, SDS-PAGE) [Tanuma 1990]; x * 100000, SDS-PAGE [Gagne 2005]; identification of enzyme-interacting proteins by mass spectrometric analysis of enzyme pulled down proteins [Gagne 2005]; two splice variants of enzyme mRNA leading to isoforms of 102 kDa, hPARG102, and of 99 kDA, hPARG99, in addition to full-length protein hPARG111 [Meyer-Ficca 2004]; x * 39000, SDS-PAGE [Oka 2006]; the catalytic domain of poly(ADP-ribose) glycohydrolase interacts with the automodification domain of poly(ADP-ribose) polymerase. Poly(ADP-ribose) glycohydrolase also interacts with DNA repair factor XRCC1 [Keil 2006]; x * 90000, purified recombinant catalytic enzyme domain, SDS-PAGE [Okita 2011]; secondary structure comparisons, overview [Wang 2018]; human as well as other vertebrate PARGs are composed of three domains: two of these domains, namely macrodomain and the PARG accessory domain, make up the minimal PARG catalytic region, while the third domain, which shows significantly less sequence conservation, is the putative PARG regulatory region. The latter regulatory domain is absent in PARGs of the majority of eukaryotes, and it is not important for PAR hydrolysis in vitro [Barkauskaite 2015]
Molecular weight in Homo sapiens: 56000 Da (gel filtration) [Tanuma 1990]; 59000 Da (1 * 59000, SDS-PAGE) [Tanuma 1990]; 100000 Da (x * 100000, SDS-PAGE) [Gagne 2005]; 39000 Da (x * 39000, SDS-PAGE) [Oka 2006]; 90000 Da (x * 90000, purified recombinant catalytic enzyme domain, SDS-PAGE) [Okita 2011]
pH optimum in Homo sapiens: 7.4 [Tanuma 1990]; 7 (assay at) [Tucker 2012]; 7.4 (assay at) [James 2016, Waszkowycz 2018]; 7.5 (assay at) [Pourfarjam 2018]; 7.8 (assay at) [Wang 2018]
Temperature optimum in Homo sapiens: 37 °C (assay at) [Finch 2012, Pourfarjam 2018]; 25 °C (assay at) [Tucker 2012]; 22 °C (assay at room temperature) [James 2016, Wang 2018, Waszkowycz 2018]; 26 °C (assay at) [Stowell 2016]
Crystal structure in Homo sapiens: purified recombinant mutant K616A/Q617A/K618A/E688A/K689A/K690A, also in selenomethionine-labeld form, in complex with inhibitors, sitting drop vapour diffusion, mixing protein in SEC buffer at 7.5 mg/mL with a precipitant consisting of 28% PEG 3350, 0.2 M magnesium chloride, 0.1 M PCTP (0.04 M sodium propionate, 0.02 M sodium cacodylate, 0.04 M Bis-Tris propane), pH 7.5, in a 1:1 ratio to give a 0.004 ml drop, 20°C, X-ray diffraction structure determination and analysis at 1.75-1.83 A resolution, molecular replacement [Tucker 2012]; purified enzyme in complex with ADP-ribose dimer, X-ray diffraction structure determination and analysis at 1.9 A resolution [Lambrecht 2015]; purified recombinant full-length ARH3 wild-type enzyme and D314E mutant in complex with ADP-ribose and Mg2+, hanging drop vapor diffusion method, 10 mg/ml protein in 25 mM Tris-HCl, pH 7.5, 150 mM NaCl, 1 mM DTT, and 5% glycerol, is mixed with reservoir solution containing 22% PEG 4000, 0.1 M sodium acetate, pH 4.5, and 0.1 M MgSO4, at 22°C, crystals are briefly equilibrated in a harvesting solution containing 26% PEG 4000, 0.1 M sodium acetate, pH 4.5, 0.1 M MgSO4, and 5 mM ADP-ribose, transferred to a cryoprotectant solution (26% PEG 4000, 0.1 M sodium acetate, pH 4.5, 0.1 M MgSO4, 5 mM ADPR, and 15% glycerol), and then flash-cooled in liquid nitrogen for data collection, X-ray diffraction structure determination and analysis at 1.6-1.7 A resolution, molecular replacement using the apo-ARH3DELTAN16 structure as a search model [Pourfarjam 2018]; purified ARH3-ADPR substrate complex, sitting drop vapour diffusion method, ARH3 and ADPR are mixed in the molar ratio of 1:3, mixing of equal volumes of 11 mg/ml protein complex in 10 mM Tris-HCl, pH 8.0, and 100 mM NaCl with reservoir solution consisting of 0.1 M MES, pH 6.0, and 20% w/v PEG MME 2000, addition of 0.2 M non-detergent sulfobetaine NDSB-201, 20°C, X-ray diffraction structure determination and analysis at 1.58 A resolution, molecular replacement using the structure of apo-ARH3 (PDB ID 2FOZ) as the search model, modeling [Wang 2018]
Cloning in Homo sapiens: expression in HeLa cell [Keil 2006]; expression of isoform PARG59 in HeLa cell [Whatcott 2009]; expressed in Escherichia coli K12 TB1 and Rosetta ells [Botta 2010]; expressed in Escherichia coli [Slade 2011]; the catalytic domain is expressed in Escherichia coli Rosetta2 (DE3) cells as a fusion protein with a glutathione S-transferase tag at the N-terminus and a hexahistidine tag at the C-terminus [Okita 2011]; expression of His-tagged wild-type and mutant enzymes and selenomethionine-labeled enzyme in Escherichia coli strain BL21 (DE3) GOLD [Tucker 2012]; gene PARG, single gene, recombinant expression of C-terminally His-tagged hPARG in Escherichia coli BL21(DE3) Gold [Stowell 2016]; gene PARG, real-time PCR expression analysis [Gravells 2017]; gene ADPRHL2, recombinant expression of His-tagged human PARG catalytic domain (residues 448-976) from Escherichia coli strain Rosetta (DE3), recombinant expression of His-tagged full-length wild-type and mutant D314E enzymes in Escherichia coli strain BL21(DE3) [Pourfarjam 2018]; gene ADPRHL2, sequence comparisons, recombinant expression of N-terminally His-tagged wild-type enzyme and GST-tagged mutant enzymes in Escherichia coli strain BL21(DE3) [Wang 2018]
Purification in Homo sapiens: poly(ADP-ribose) glycohydrolase II [Tanuma 1990]; Ni-NTA column chromatography [Botta 2010]; Talon immobilized metal affinity resin column chromatography and glutathione-Sepharose column chromatography [Okita 2011]; recombinant N-terminally, TEV protease-cleavable His6-tagged wild-type and mutant enzymes, and selenomethionine-labeled enzyme from Escherichia coli strains BL21 (DE3) GOLD and B834 (DE3) by nickel affinity chromatography and gel filtration [Tucker 2012]; recombinant C-terminally His-tagged hPARG from Escherichia coli BL21(DE3) Gold by nickel affinity chromatography and gel filtration [Stowell 2016]; recombinant human PARG catalytic domain (residues 448-976) from Escherichia coli strain Rosetta (DE3) by nickel affinity chromatography, heparin chromatography, and gel filtration, recombinant His-tagged full-length wild-type and mutant D314E enzymes from Escherichia coli strain BL21(DE3) by nickel affinity chromatography, tag cleavage through PreScission protease, and gel filtration, followed by ultrafiltration [Pourfarjam 2018]; recombinant His-tagged wild-type enzyme from Escherichia coli strain BL21(DE3) by nickel affinity chromatography, tag cleavage through rhinovirus 3C (HRV 3C) protease, anion exchange chromatography, gel filtration, and ultrafiltration, recombinant GST-tagged mutant enzymes by glutathione affinity chromatography [Wang 2018]
Application in Homo sapiens: medicine (DNA repair factor XRCC1 is involved in regulating a poly(ADP-ribose)-mediated apoptotic cell death) [Keil 2006]; drug development (inhibitors of the enzyme are potent anticancer drug candidates) [Huang 2014]; medicine (since combination of poly(ADP-ribose) polymerase-1 and poly(ADP-ribose) glycohydrolase inhibition in chemotherapy does not produce increased HeLa cell death, strategies that target poly(ADP-ribose) metabolism for the improved treatment of cancer may be required to target poly(ADP-ribose) polymerase-1 and poly(ADP-ribose) glycohydrolase individually in order to optimize cancer cell death) [Feng 2013]; drug development (the enzyme is a target for drug design) [Tucker 2012]; drug development (single treatment therapy with PARG inhibitors can be used for treatment of certain homologous recombination-deficient tumours) [Gravells 2017]; molecular biology (specific killing of DNA damage-response deficient cells with inhibitors of poly(ADP-ribose) glycohydrolase) [Gravells 2017]; drug development (DNA damage repair enzymes, including the enzyme poly(ADP-ribose) glycohydrolase (PARG), are promising targets in the development of therapeutic agents for a wide range of cancers and potentially other diseases) [Waszkowycz 2018]; pharmacology (PARG is a potential interventional target to improve the efficacy of cancer chemotherapy) [Li 2016]
Names used in Homo sapiens: ARH3 [Oka 2006, Pourfarjam 2018, Wang 2018]; PARG [Cohausz 2008, Botta 2010, Steffen 2011, Slade 2011, Okita 2011, Finch 2012, Huang 2014, Huang 2012, Feng 2013, Tucker 2012, James 2016, Stowell 2016, Gravells 2017, Lambrecht 2015, Waszkowycz 2018, Barkauskaite 2015, Chaudhuri 2015, Rotin 2016, Li 2016]; poly(ADP-ribose) glycohydrolase [Cohausz 2008, Finch 2012, Li 2016]; PARG59 [Whatcott 2009]; PARG111 (full-length enzyme) [Botta 2010]; PAR glycohydrolase [Feng 2013, Barkauskaite 2015]; poly (ADP-ribose) glycohydrolase [Tucker 2012]; ADP-ribosyl-acceptor hydrolase 3 [Pourfarjam 2018]; ADPRHL2 [Pourfarjam 2018, Wang 2018]; poly(ADP-ribosyl) glycohydrolase [Chaudhuri 2015]

Protein in Bos taurus: PARG (O02776) [Lin 1997]; calf [Brochu 1994, Sugimura 1973, Miwa 1971, Miwa 1974, Hatakeyama 1986]; studied in [Slama 1995, Formentini 2008, Okita 2010]; PARG (O02776) (recombinant protein) [Patel 2005]; recombinant enzyme [Haince 2006]; expression as GFP-fusion protein in COS-7 cells [Bonicalzi 2003]; native protein and recombinant catalytic fragment [Koh 2003]
Natural substrates and products in Bos taurus: poly(ADP-ribose)n + H2O -> ? (the enzyme is responsible for the catabolism of poly(ADP-ribose), the enzyme is a crucial determinant of polymer metabolism which is known to be implicated in DNA repair and other cellular processes) [Brochu 1994]; poly(ADP-ribose)n + H2O -> ? (the enzyme may regulate functionally the chain length of poly(ADP-ribose) which plays a role in DNA synthesis or in the structure of chromatin) [Sugimura 1973, Miwa 1974]; poly(ADP-ribose)n + H2O -> ? (regulates differentially the levels of large and small poly(ADP-ribose) in the cell) [Hatakeyama 1986]; several isoforms, functions in embryonic development, genotixicity, cell cycle regulation, mitotic spindle assembly, development, differentiation, and cell death [Formentini 2008]
Substrates and products in Bos taurus: poly(ADP-ribose)n + H2O -> ADP-ribose [Lin 1997, Brochu 1994, Sugimura 1973, Miwa 1971, Miwa 1974, Slama 1995]; poly(ADP-ribose)n + H2O -> ADP-ribose (n greater 20, degradation proceeds in a biphasic as well as bimodal manner) [Hatakeyama 1986]; poly(ADP-ribose)n + H2O -> ? [Patel 2005]; poly(ADP-ribose) + H2O -> ADP-ribose + ADP-ribose oligomer (tritium-labelled poly(ADP-ribose) produced by PARP-1 (poly(ADP-ribose) polymerase) with tritium-labelled NAD + sonicated DNA containing histones, and bovine albumin) [Formentini 2008]; poly(ADP-ribose) + H2O -> ADP-ribose + ADP-ribose oligomer [Okita 2010]
Metals and ions in Bos taurus: KCl (100 mM, slight activation) [Hatakeyama 1986]; NaCl (100 mM, slight activation) [Hatakeyama 1986]; Sodium phosphate (100 mM, slight activation) [Hatakeyama 1986]
Activators (+) in Bos taurus: 2-mercaptoethanol (enhances activity) [Sugimura 1973]; dithiothreitol (enhances activity) [Sugimura 1973]; 2-mercaptoethanol (10 mM, required for maximal activity) [Miwa 1974]; dithiothreitol (10 mM, required for maximal activity) [Miwa 1974]; adenosine 5'-tetraphosphate (5 mM, slight activation) [Hatakeyama 1986]; ADP (5 mM, slight activation) [Hatakeyama 1986]; ADP-glucose (5 mM, slight activation) [Hatakeyama 1986]; AMP (5 mM, slight activation) [Hatakeyama 1986]; ATP (5 mM, slight activation) [Hatakeyama 1986]; NADH (5 mM, slight activation) [Hatakeyama 1986]; NADP+ (5 mM, slight activation) [Hatakeyama 1986]; NADPH (5 mM, slight activation) [Hatakeyama 1986]; P1,P5-di(adenosine-5')pentaphosphate (5 mM, slight activation) [Hatakeyama 1986]; 1-methyl-3-nitro-1-nitrosoguanidine [Formentini 2008]
Inhibitors (-) in Bos taurus: adenosine 3':5'-cyclic monophosphate [Sugimura 1973, Hatakeyama 1986]; adenosine cyclic 2':3'-monophosphate [Sugimura 1973]; ADP [Sugimura 1973]; ADP-ribose [Sugimura 1973]; AMP [Sugimura 1973]; ATP [Sugimura 1973]; guanosine cyclic 3':5'-monophosphate [Sugimura 1973]; histone (lysine-rich histone of calf thymus) [Sugimura 1973]; NAD+ [Sugimura 1973]; p-chloromercuribenzenesulfonate [Sugimura 1973]; adenosine 3':5'-cyclic monophosphate (0.3 mM, 50% inhibition) [Miwa 1974]; adenosine cyclic 2':3'-monophosphate (10 mM, 23% inhibition) [Miwa 1974]; ADP (10 mM, 39% inhibition) [Miwa 1974]; ADP-ribose (1.1 mM, 50% inhibition) [Miwa 1974]; AMP (10 mM, 64% inhibition) [Miwa 1974]; ATP (10 mM, 23% inhibition) [Miwa 1974]; guanosine cyclic 3':5'-monophosphate (10 mM, 42% inhibition) [Miwa 1974]; HgCl2 [Miwa 1974]; histone (histone f2a, f2b and f3. Inhibition by histone f2a is reversed by DNA) [Miwa 1974]; N6,O2'-dibutyryl adenosine cyclic 3':5'-monophosphate (10 mM, 11% inhibition) [Miwa 1974]; N6-monobutyryl adenosine cyclic 3':5'-monophosphate (10 mM, 50% inhibition) [Miwa 1974]; NAD+ (10 mM, 40% inhibition) [Miwa 1974]; p-chloromercuribenzenesulfonate (0.01 mM) [Miwa 1974]; poly(L-Lys) [Miwa 1974]; protamine [Miwa 1974]; 2':3'-cyclic NADP+ [Hatakeyama 1986]; acetone (20%, 95% inhibition) [Hatakeyama 1986]; ADP-ribose (5 mM, 55% inhibition) [Hatakeyama 1986]; DNA (denatured; no inhibition by native DNA) [Hatakeyama 1986]; ethanol (20%, 91% inhibition) [Hatakeyama 1986]; histone (histone H1, H2A, H2B, H3 and H4) [Hatakeyama 1986]; Poly(A) [Hatakeyama 1986]; RNA (calf liver RNA) [Hatakeyama 1986]; SDS (0.01%, 96% inhibition) [Hatakeyama 1986]; adenosine diphosphate (hydroxymethyl)pyrrolidinediol (partial noncompetitive inhibition) [Slama 1995]; adenosine diphosphate (hydroxymethyl)-pyrrolidinediol [Patel 2005]; 2-N3-adenosine diphosphate (hydroxymethyl)pyrrolidinediol (50% inhibition at 0.290 mM, native protein and 50% inhibition at 0.148 mM, recombinant catalytic fragment) [Koh 2003]; 8-chlorophenylthioadenosine 5'-diphosphate (hydroxymethyl)pyrrolidinediol (50% inhibition at 0.12 mM, recombinant catalytic fragment) [Koh 2003]; 8-N3-adenosine diphosphate (hydroxymethyl)pyrrolidinediol (50% inhibition at 390 nM, native protein and 50% inhibition at 0.0014 mM, recombinant catalytic fragment) [Koh 2003]; adenosine diphosphate (hydroxymethyl)pyrrolidine (50% inhibition at 0.019 mM, native protein and 50% inhibition at 0.063 mM, recombinant catalytic fragment) [Koh 2003]
Inhibitors (-) in Bos taurus: adenosine diphosphate (hydroxymethyl)pyrrolidine-monoalcohol (50% inhibition at 330nM, native protein and 50% inhibition at 440 nM, recombinant catalytic fragment) [Koh 2003]; adenosine diphosphate (hydroxymethyl)pyrrolidinediol (i.e. APD-HPD, 50% inhibition at 0.0031 mM, native protein and 50% inhibition at 0.0042 mM, recombinant catalytic fragment) [Koh 2003]; Ahx (50% inhibition at 0.001 mM, recombinant catalytic fragment) [Koh 2003]; F3Ahx (50% inhibition at 0.57 mM, recombinant catalytic fragment) [Koh 2003]; guanosine 5'-diphosphate (hydroxymethyl)pyrrolidinediol (50% inhibition above 1 mM, native protein and 50% inhibition at 0.970 mM,+ recombinant catalytic fragment) [Koh 2003]; not inhibitory: ADP, pyrrolidine [Koh 2003]; N6-benzyladenosine 5'-diphosphate (hydroxymethyl)pyrrolidinediol (50% inhibition above 1 mM, recombinant catalytic fragment) [Koh 2003]; N6-hexyladenosine 5'-diphosphate (hydroxymethyl)pyrrolidinediol (50% inhibition at 0.51 mM, recombinant catalytic fragment) [Koh 2003]; 1,2,3,4,6-pentakis-O-galloyl-beta-D-glucoside (about 25% inhibition at 10 microM in vitro) [Formentini 2008]; 1,3,6-tris-O-galloyl-beta-D-glucoside (about 25% inhibition at 10 microM in vitro) [Formentini 2008]; 3-galloyl-D-glucose (about 50% inhibition at 1 microM, 65% inhibition at 10 microM, about 85% at 100 microM in vitro, no inhibitory effect in HeLa cell death at 10 microM, induced by methylating agent 1-methyl-3-nitro-1-nitrosoguanidine (100 microM), because cell-permeability is probably hindered) [Formentini 2008]; ADP-HPD (about 40% inhibition at 1 microM, about 70% inhibition at 10 microM, about 85% inhibition at 100 microM in vitro) [Formentini 2008]; gallotannin (25% inhibition at 10 micorM in vitro, reduced cell death in HeLa cells at 3 and 6 h exposure) [Formentini 2008]; methyl 2-O-galloyl-beta-D-glucoside (about 25% inhibition at 1 microM, 65% inhibition at 10 microM, about 85% inhibition at 100 microM in vitro) [Formentini 2008]; methyl 3-O-galloyl-beta-D-glucoside (about 25% inhibition at 1 microM, 65% inhibition at 10 microM, about 85% inhibition at 100 microM in vitro) [Formentini 2008]; gallotannin is a complex mixture of hydrolysable tannins, gallic acid and various galloyl glucose derivatives with up to 12 galloyl residues, from oak gall, that inhibits PARG; no inhibitory effect of 100 microM gallic acid, of 10 microM methyl gallate, of 10 microM 2,3-digalloyl-D-glucose, of 10 microM 2,3-digalloyl-O-methyl-D-glucose, of 10 microM 2,3-hexahydroxydiphenoyl-D-glucose, of 10 microM 2,3-di(3-galloyl,4,5-dihydroxy-benzoyl)-D-glucose, of 10 microM epigallocatechin gallate, and of 10 and 100 microM 3-galloyl-1,2-O-isopropylidene-alpha-D-glucose in vitro, the latter can act in vivo as cell-permeable precursor of 3-D-galloyl-D-glucose preventing poly(ADP-ribose) degradation, reduced cell death in HeLa cells at 3 and 6 h exposure (10 or 100 microM), cell death induction by methylating agent 1-methyl-3-nitro-1-nitrosoguanidine (100 microM), increased intracellular NAD content without 1-methyl-3-nitro-1-nitrosoguanidine, no effect in the presence of this agent [Formentini 2008]
Inhibitors (-) in Bos taurus: sanguinin H-6 (about 50% inhibition at 10 microM in vitro) [Formentini 2008]; adenosine diphosphate (hydroxymethyl)pyrrolidinediol [Okita 2010]; eosine Y [Okita 2010]; phloxine B [Okita 2010]
Ki in Bos taurus: 0.3 mM for adenosine 3':5'-cyclic monophosphate [Miwa 1974]; 1.1 mM for ADP-ribose [Miwa 1974]; 10 mM for N6-monobutyryl adenosine cyclic 3':5'-monophosphate [Miwa 1974]
IC50 in Bos taurus: 0.95 mM for 3-galloyl-D-glucose (enzyme for 240 min at 37°C) [Formentini 2008]; 3.2 mM for ADP-HPD (enzyme for 240 min at 37°C) [Formentini 2008]; 7.1 mM for methyl 3-O-galloyl-beta-D-glucoside (enzyme for 240 min at 37°C) [Formentini 2008]; 7.2 mM for methyl 2-O-galloyl-beta-D-glucoside (enzyme for 240 min at 37°C) [Formentini 2008]; 0.00066 mM for adenosine diphosphate (hydroxymethyl)pyrrolidinediol (37°C) [Okita 2010]; 0.0019 mM for eosine Y (37°C) [Okita 2010]; 0.005 mM for phloxine B (37°C) [Okita 2010]
KM in Bos taurus: 0.00058 mM for (ADP-ribose)n [Miwa 1974]; 0.0003 mM for Poly(ADP-ribose) [Hatakeyama 1986]; 0.00446 mM for Poly(ADP-ribose) (37°C, dot-blot assay) [Okita 2010]
kcat in Bos taurus: 90 s-1 for Poly(ADP-ribose) [Hatakeyama 1986]
Specific activity in Bos taurus: 69.95 µmol/min/mg [Brochu 1994]; 0.182 µmol/min/mg [Miwa 1974]; 85 µmol/min/mg [Hatakeyama 1986]
Localisation in Bos taurus: contains a putative bipartite nuclear location signal [Lin 1997]; nucleus [Miwa 1971, Hatakeyama 1986]; cytoplasm (normal localization of 103 kDa isoform) [Haince 2006]; dynamic distribution between cytoplasm and nucleoplasm and high mobility of major enzyme isoforms [Haince 2006]; nucleus (in response to DNA damage induced by gamma-irradiation translocation of 103 kDA isoform) [Haince 2006]; cytoplasm (GFP-fusion protein of enzyme, and its 74 kDA and 85 kDa apoptotic fragments) [Bonicalzi 2003]; Golgi apparatus (GFP-fusion protein of enzyme, and its 74 kDA and 85 kDa apoptotic fragments) [Bonicalzi 2003]; nucleus (induction of redistribution of enzyme and its 74 kDA and 85 kDa apoptotic fragments from cytoplasm to nucleus by leptomycin B) [Bonicalzi 2003]
Source tissue in Bos taurus: kidney [Lin 1997]; thymus [Lin 1997, Brochu 1994, Sugimura 1973, Miwa 1971, Miwa 1974, Hatakeyama 1986, Slama 1995, Koh 2003]; commercial preparation [Okita 2010]
Variants in Bos taurus: D738N (no enzymic activity, no structural effect of mutation) [Patel 2005]; E708N (119% of wild-type activity, no structural effect of mutation) [Patel 2005]; E728N (18% of wild-type activity, no structural effect of mutation) [Patel 2005]; E756N (29% of wild-type activity) [Patel 2005]; E756N (no enzymic activity, no structural effect of mutation) [Patel 2005]
Subunits in Bos taurus: x * 59000, SDS-PAGE [Lin 1997]; x * 74000, poly(ADP-ribose) glycohydrolase G4, SDS-PAGE [Brochu 1994]; x * 60000, poly(ADP-ribose) glycohydrolase G1, G2 and G3, SDS-PAGE [Brochu 1994]; x * 110000, and x * 103000, SDS-PAGE [Bonicalzi 2003]; enzyme N-terminal sequence is important for moduling enzyme nucleocytoplasmic trafficking properties [Bonicalzi 2003]
Molecular weight in Bos taurus: 59000 Da (x * 59000, SDS-PAGE) [Lin 1997]; 60000 Da (x * 60000, poly(ADP-ribose) glycohydrolase G1, G2 and G3, SDS-PAGE) [Brochu 1994]; 74000 Da (x * 74000, poly(ADP-ribose) glycohydrolase G4, SDS-PAGE) [Brochu 1994]; 48000 Da (gel filtration) [Miwa 1974]; 53000 Da (sucrose density gradient centrifugation) [Miwa 1974]; 103000 Da (x * 110000, and x * 103000, SDS-PAGE) [Bonicalzi 2003]; 110000 Da (x * 110000, and x * 103000, SDS-PAGE) [Bonicalzi 2003]
pH optimum in Bos taurus: 7 [Sugimura 1973]; 7.5 (activity is less in Tris-HCl buffer than in sodium phosphate buffer or N-2-hydroxyethylpiperazine-N-ethanesulfonic acid-NaOH buffer) [Miwa 1974]; 7-7.5 [Hatakeyama 1986]
pH range in Bos taurus: 6-8 (about 45% of maximal activity at pH 6.0 and 8.0) [Hatakeyama 1986]
Temperature optimum in Bos taurus: 50 °C [Hatakeyama 1986]
Temperature range in Bos taurus: 30-50 °C (30°C: about 25% of maximal activity, 55°C: about 50% of maximal activity, no activity at 60°C) [Hatakeyama 1986]
pH stability in Bos taurus: 5-9 (37°C, 10 min, stable) [Hatakeyama 1986]

References:
[Lin 1997] Lin, W.; Ame, J.C.; Aboul-Ela, N.; Jacobson, E.L.; Jacobson, M.K. Isolation and characterization of the cDNA encoding bovine poly(ADP-ribose) glycohydrolase (1997), J. Biol. Chem., 272, 11895-11901.
[Brochu 1994] Brochu, G.; Shah, G.M.; Poirier, G.G. Purification of poly(ADP-ribose) glycohydrolase detection of its isoforms by a zymogram following one- or two-dimensional electrophoresis (1994), Anal. Biochem., 218, 265-272.
[Sugimura 1973] Sugimura, T.; Yamada, M.; Miwa, M.; Matsushima, T.; Hidaka, T.; Nagao, M.; Inui, N.; Takayama, S. Properties of poly(adenosine diphosphate ribose) polymerase, poly(adenosine diphosphate ribose) glycohydrolase and poly(adenosine diphosphate ribose) (1973), Biochem. Soc. Trans., 1, 642-644.
[Miwa 1971] Miwa, M.; Sugimura, T. Splitting of the ribose-ribose linkage of poly(adenosine diphosphate-ribose) by a calf thymus extract (1971), J. Biol. Chem., 246, 6362-6364.
[Miwa 1974] Miwa, M.; Tanaka, M.; Matsushima, T.; Sugimura, T. Purification and properties of a glycohydrolase from calf thymus splitting ribose-ribose linkages of poly(adenosine diphosphate ribose) (1974), J. Biol. Chem., 249, 3475-3482.
[Hatakeyama 1986] Hatakeyama, K.; Nemoto, Y.; Ueda, K.; Hayaishi, O. Purification and characterization of poly(ADP-ribose) glycohydrolase. Different modes of action on large and small poly(ADP-ribose) (1986), J. Biol. Chem., 261, 14902-14911.
[Tanuma 1990] Tanuma, S.i.; Endo, H. Purification and characterization of an (ADP-ribose)n glycohydrolase from human erythrocytes (1990), Eur. J. Biochem., 191, 57-63.
[Slama 1995] Slama, J.T.; Aboul-Ela, N.; Jacobson, M.K. Mechanism of inhibition of poly(ADP-ribose) glycohydrolase by adenosine diphosphate (hydroxymethyl)pyrrolidinediol (1995), J. Med. Chem., 38, 4332-4336.
[Patel 2005] Patel, C.N.; Koh, D.W.; Jacobson, M.K.; Oliveira, M.A. Identification of three critical acidic residues of poly(ADP-ribose) glycohydrolase involved in catalysis: determining the PARG catalytic domain (2005), Biochem. J., 388, 493-500.
[Gagne 2005] Gagne, J.P.; Bonicalzi, M.E.; Gagne, P.; Ouellet, M.E.; Hendzel, M.J.; Poirier, G.G. Poly(ADP-ribose) glycohydrolase is a component of the FMRP-associated messenger ribonucleoparticles (2005), Biochem. J., 392, 499-509.
[Haince 2006] Haince, J.F.; Ouellet, M.E.; McDonald, D.; Hendzel, M.J.; Poirier, G.G. Dynamic relocation of poly(ADP-ribose) glycohydrolase isoforms during radiation-induced DNA damage (2006), Biochim. Biophys. Acta, 1763, 226-237.
[Bonicalzi 2003] Bonicalzi, M.E.; Vodenicharov, M.; Coulombe, M.; Gagne, J.P.; Poirier, G.G. Alteration of poly(ADP-ribose) glycohydrolase nucleocytoplasmic shuttling characteristics upon cleavage by apoptotic proteases (2003), Biol. Cell., 95, 635-644.
[Meyer-Ficca 2004] Meyer-Ficca, M.L.; Meyer, R.G.; Coyle, D.L.; Jacobson, E.L.; Jacobson, M.K. Human poly(ADP-ribose) glycohydrolase is expressed in alternative splice variants yielding isoforms that localize to different cell compartments (2004), Exp. Cell Res., 297, 521-532.
[Oka 2006] Oka, S.; Kato, J.; Moss, J. Identification and characterization of a mammalian 39-kDa poly(ADP-ribose) glycohydrolase (2006), J. Biol. Chem., 281, 705-713.
[Koh 2003] Koh, D.W.; Coyle, D.L.; Mehta, N.; Ramsinghani, S.; Kim, H.; Slama, J.T.; Jacobson, M.K. SAR analysis of adenosine diphosphate (hydroxymethyl)pyrrolidinediol inhibition of poly(ADP-ribose) glycohydrolase (2003), J. Med. Chem., 46, 4322-4332.
[Keil 2006] Keil, C.; Groebe, T.; Oei, S.L. MNNG-induced cell death is controlled by interactions between PARP-1, poly(ADP-ribose) glycohydrolase, and XRCC1 (2006), J. Biol. Chem., 281, 34394-34405.
[Fisher 2007] Fisher, A.E.; Hochegger, H.; Takeda, S.; Caldecott, K.W. Poly(ADP-ribose) polymerase 1 accelerates single-strand break repair in concert with poly(ADP-ribose) glycohydrolase (2007), Mol. Cell. Biol., 27, 5597-5605.
[Ono 2006] Ono, T.; Kasamatsu, A.; Oka, S.; Moss, J. The 39-kDa poly(ADP-ribose) glycohydrolase ARH3 hydrolyzes O-acetyl-ADP-ribose, a product of the Sir2 family of acetyl-histone deacetylases (2006), Proc. Natl. Acad. Sci. USA, 103, 16687-16691.
[Formentini 2008] Formentini, L.; Arapistas, P.; Pittelli, M.; Jacomelli, M.; Pitozzi, V.; Menichetti, S.; Romani, A.; Giovannelli, L.; Moroni, F.; Chiarugi, A. Mono-galloyl glucose derivatives are potent poly(ADP-ribose) glycohydrolase (PARG) inhibitors and partially reduce PARP-1-dependent cell death (2008), Br. J. Pharmacol., 155, 1235-1249.
[Cohausz 2008] Cohausz, O.; Blenn, C.; Malanga, M.; Althaus, F.R. The roles of poly(ADP-ribose)-metabolizing enzymes in alkylation-induced cell death (2008), Cell. Mol. Life Sci., 65, 644-655.
[Okita 2010] Okita, N.; Ashizawa, D.; Ohta, R.; Abe, H.; Tanuma, S. Discovery of novel poly(ADP-ribose) glycohydrolase inhibitors by a quantitative assay system using dot-blot with anti-poly(ADP-ribose) (2010), Biochem. Biophys. Res. Commun., 392, 485-489.
[Whatcott 2009] Whatcott, C.J.; Meyer-Ficca, M.L.; Meyer, R.G.; Jacobson, M.K. A specific isoform of poly(ADP-ribose) glycohydrolase is targeted to the mitochondrial matrix by a N-terminal mitochondrial targeting sequence (2009), Exp. Cell Res., 315, 3477-3485.
[Botta 2010] Botta, D.; Jacobson, M.K. Identification of a regulatory segment of poly(ADP-ribose) glycohydrolase (2010), Biochemistry, 49, 7674-7682.
[Steffen 2011] Steffen, J.D.; Coyle, D.L.; Damodaran, K.; Beroza, P.; Jacobson, M.K. Discovery and structure-activity relationships of modified salicylanilides as cell permeable inhibitors of poly(ADP-ribose) glycohydrolase (PARG) (2011), J. Med. Chem., 54, 5403-5413.
[Slade 2011] Slade, D.; Dunstan, M.; Barkauskaite, E.; Weston, R.; Lafite, P.; Dixon, N.; Ahel, M.; Leys, D.; Ahel, I. The structure and catalytic mechanism of a poly(ADP-ribose) glycohydrolase (2011), Nature, 477, 616-622.
[Okita 2011] Okita, N.; Ohta, R.; Ashizawa, D.; Yamada, Y.; Abe, H.; Abe, T.; Tanuma, S. Bacterial production of recombinant human poly(ADP-ribose) glycohydrolase (2011), Protein Expr. Purif., 75, 230-235.
[Finch 2012] Finch, K.E.; Knezevic, C.E.; Nottbohm, A.C.; Partlow, K.C.; Hergenrother, P.J. Selective small molecule inhibition of poly(ADP-ribose) glycohydrolase (PARG) (2012), ACS Chem. Biol., 7, 563-570.
[Huang 2014] Huang, H.; Hu, G.; Cai, J.; Xia, B.; Liu, J.; Li, X.; Gao, W.; Zhang, J.; Liu, Y.; Zhuang, Z. Role of poly(ADP-ribose) glycohydrolase silencing in DNA hypomethylation induced by benzo(a)pyrene (2014), Biochem. Biophys. Res. Commun., 452, 708-714.
[Huang 2012] Huang, H.Y.; Cai, J.F.; Liu, Q.C.; Hu, G.H.; Xia, B.; Mao, J.Y.; Wu, D.S.; Liu, J.J.; Zhuang, Z.X. Role of poly(ADP-ribose) glycohydrolase in the regulation of cell fate in response to benzo(a)pyrene (2012), Exp. Cell Res., 318, 682-690.
[Feng 2013] Feng, X.; Koh, D.W. Inhibition of poly(ADP-ribose) polymerase-1 or poly(ADP-ribose) glycohydrolase individually, but not in combination, leads to improved chemotherapeutic efficacy in HeLa cells (2013), Int. J. Oncol., 42, 749-756.
[Tucker 2012] Tucker, J.A.; Bennett, N.; Brassington, C.; Durant, S.T.; Hassall, G.; Holdgate, G.; McAlister, M.; Nissink, J.W.; Truman, C.; Watson, M. Structures of the human poly (ADP-ribose) glycohydrolase catalytic domain confirm catalytic mechanism and explain inhibition by ADP-HPD derivatives (2012), PLoS ONE, 7, e50889.
[Dahl 2014] Dahl, M.; Maturi, V.; Loenn, P.; Papoutsoglou, P.; Zieba, A.; Vanlandewijck, M.; van der Heide, L.P.; Watanabe, Y.; Soederberg, O.; Hottiger, M.O.; Heldin, C.H.; Moustakas, A. Fine-tuning of Smad protein function by poly(ADP-ribose) polymerases and poly(ADP-ribose) glycohydrolase during transforming growth factor beta signaling (2014), PLoS ONE, 9, e103651.
[James 2016] James, D.I.; Smith, K.M.; Jordan, A.M.; Fairweather, E.E.; Griffiths, L.A.; Hamilton, N.S.; Hitchin, J.R.; Hutton, C.P.; Jones, S.; Kelly, P.; McGonagle, A.E.; Small, H.; Stowell, A.I.; Tucker, J.; Waddell, I.D.; Waszkowycz, B.; Ogilvie, D.J. First-in-class chemical probes against poly(ADP-ribose) glycohydrolase (PARG) inhibit DNA repair with differential pharmacology to Olaparib (2016), ACS Chem. Biol., 11, 3179-3190 .
[Stowell 2016] Stowell, A.I.; James, D.I.; Waddell, I.D.; Bennett, N.; Truman, C.; Hardern, I.M.; Ogilvie, D.J. A high-throughput screening-compatible homogeneous time-resolved fluorescence assay measuring the glycohydrolase activity of human poly(ADP-ribose) glycohydrolase (2016), Anal. Biochem., 503, 58-64 .
[Gravells 2017] Gravells, P.; Grant, E.; Smith, K.M.; James, D.I.; Bryant, H.E. Specific killing of DNA damage-response deficient cells with inhibitors of poly(ADP-ribose) glycohydrolase (2017), DNA Repair, 52, 81-91 .
[Lambrecht 2015] Lambrecht, M.J.; Brichacek, M.; Barkauskaite, E.; Ariza, A.; Ahel, I.; Hergenrother, P.J. Synthesis of dimeric ADP-ribose and its structure with human poly(ADP-ribose) glycohydrolase (2015), J. Am. Chem. Soc., 137, 3558-3564 .
[Pourfarjam 2018] Pourfarjam, Y.; Ventura, J.; Kurinov, I.; Cho, A.; Moss, J.; Kim, I.K. Structure of human ADP-ribosyl-acceptor hydrolase 3 bound to ADP-ribose reveals a conformational switch that enables specific substrate recognition (2018), J. Biol. Chem., 293, 12350-12359 .
[Wang 2018] Wang, M.; Yuan, Z.; Xie, R.; Ma, Y.; Liu, X.; Yu, X. Structure-function analyses reveal the mechanism of the ARH3-dependent hydrolysis of ADP-ribosylation (2018), J. Biol. Chem., 293, 14470-14480 .
[Waszkowycz 2018] Waszkowycz, B.; Smith, K.M.; McGonagle, A.E.; Jordan, A.M.; Acton, B.; Fairweather, E.E.; Griffiths, L.A.; Hamilton, N.M.; Hamilton, N.S.; Hitchin, J.R.; Hutton, C.P.; James, D.I.; Jones, C.D.; Jones, S.; Mould, D.P.; Small, H.F.; Stowell, A.I.J.; Tucker, J.A.; Waddell, I.D.; Ogilvie, D.J. Cell-active small molecule inhibitors of the DNA-damage repair enzyme poly(ADP-ribose) glycohydrolase (PARG) discovery and optimization of orally bioavailable quinazolinedione sulfonamides (2018), J. Med. Chem., 61, 10767-10792 .
[Barkauskaite 2015] Barkauskaite, E.; Jankevicius, G.; Ahel, I. Structures and mechanisms of enzymes employed in the synthesis and degradation of PARP-dependent protein ADP-ribosylation (2015), Mol. Cell, 58, 935-946 .
[Chaudhuri 2015] Chaudhuri, A.; Ahuja, A.; Herrador, R.; Lopes, M. Poly(ADP-ribosyl) glycohydrolase prevents the accumulation of unusual replication structures during unperturbed S phase (2015), Mol. Cell. Biol., 35, 856-865 .
[Rotin 2016] Rotin, L.E.; Gronda, M.; MacLean, N.; Hurren, R.; Wang, X.; Lin, F.H.; Wrana, J.; Datti, A.; Barber, D.L.; Minden, M.D.; Slassi, M.; Schimmer, A.D. Ibrutinib synergizes with poly(ADP-ribose) glycohydrolase inhibitors to induce cell death in AML cells via a BTK-independent mechanism (2016), Oncotarget, 7, 2765-2779 .
[Li 2016] Li, X.; Li, X.; Zhu, Z.; Huang, P.; Zhuang, Z.; Liu, J.; Gao, W.; Liu, Y.; Huang, H. Poly(ADP-Ribose) glycohydrolase (PARG) silencing suppresses benzo(a)pyrene induced cell transformation (2016), PLoS ONE, 11, e0151172 .